Valine  Leucine  and Isoleucine Metabolism in Escherichia coli
Subsystem of Feist2007_EcMetabol_flux1 (BioModels MODEL3023609334), a genome-scale metabolic model of Escherichia coli. It holds 15 reactions and 16 genes.

- H + 2 Pyruvate => S 2 Acetolactate + CO2 in the cytosol. acetolactate synthase (EC 4.1.3.18), encoded by (ilvI [b0077] and ilvH [b0078]) or (ilvN [b3670] and ilvB [b3671]).
- R 2 3 Dihydroxy 3 methylbutanoate + NADP+ <=> S 2 Acetolactate + H + Nicotinamide adenine dinucleotide phosphate reduced in the cytosol. ketol acid reductoisomerase 2 3 dihydroxy 3 methylbutanoate (EC 1.1.1.86), encoded by ilvC [b3774].
- R 2 3 Dihydroxy 3 methylbutanoate => 3 Methyl 2 oxobutanoate + H2O in the cytosol. dihydroxy acid dehydratase 2 3 dihydroxy 3 methylbutanoate (EC 4.2.1.9), encoded by ilvD [b3771].
- 3 Methyl 2 oxobutanoate + Acetyl CoA + H2O => 3 Carboxy 3 hydroxy 4 methylpentanoate + CoA + H in the cytosol. 2 isopropylmalate synthase (EC 4.1.3.12), encoded by leuA [b0074].
- 2 Isopropylmaleate + H2O <=> 3 Carboxy 3 hydroxy 4 methylpentanoate in the cytosol. 2 isopropylmalate hydratase (EC 4.2.1.33), encoded by leuD [b0071] and leuC [b0072].
- 2 Oxoglutarate + L Valine <=> 3 Methyl 2 oxobutanoate + L Glutamate in the cytosol. valine transaminase (EC 2.6.1.42), encoded by ilvE [b3770].
- 2 Oxoglutarate + L Isoleucine <=> S 3 Methyl 2 oxopentanoate + L Glutamate in the cytosol. isoleucine transaminase (EC 2.6.1.42), encoded by ilvE [b3770].
- 4 Methyl 2 oxopentanoate + L Glutamate => 2 Oxoglutarate + L Leucine in the cytosol. leucine transaminase irreversible (EC 2.6.1.42), encoded by ilvE [b3770] or tyrB [b4054].
- 3 Carboxy 2 hydroxy 4 methylpentanoate + NAD+ => 3 Carboxy 4 methyl 2 oxopentanoate + H + Nicotinamide adenine dinucleotide reduced in the cytosol. 3 isopropylmalate dehydrogenase (EC 1.1.1.85), encoded by leuB [b0073].
- 3 Carboxy 4 methyl 2 oxopentanoate + H => 4 Methyl 2 oxopentanoate + CO2 in the cytosol. 2 Oxo 4 methyl 3 carboxypentanoate decarboxylation (EC 1.1.1.85), encoded by leuB [b0073].
- 3 Carboxy 2 hydroxy 4 methylpentanoate <=> 2 Isopropylmaleate + H2O in the cytosol. 3 isopropylmalate dehydratase (EC 4.2.1.33), encoded by leuD [b0071] and leuC [b0072].
- L Threonine => 2 Oxobutanoate + Ammonium in the cytosol. L threonine deaminase (EC 4.3.1.19), encoded by tdcB [b3117] or sdaA [b1814] or sdaB [b2797] or ilvA [b3772].
- 2 Oxobutanoate + H + Pyruvate => S 2 Aceto 2 hydroxybutanoate + CO2 in the cytosol. 2 aceto 2 hydroxybutanoate synthase (EC 2.2.1.6), encoded by (ilvN [b3670] and ilvB [b3671]) or (ilvI [b0077] and ilvH [b0078]).
- S 2 Aceto 2 hydroxybutanoate + H + Nicotinamide adenine dinucleotide phosphate reduced <=> R 2 3 Dihydroxy 3 methylpentanoate + NADP+ in the cytosol. ketol acid reductoisomerase 2 Acetolactate (EC 1.1.1.86), encoded by ilvC [b3774].
- R 2 3 Dihydroxy 3 methylpentanoate => S 3 Methyl 2 oxopentanoate + H2O in the cytosol. Dihydroxy acid dehydratase 2 3 dihydroxy 3 methylpentanoate (EC 4.2.1.9), encoded by ilvD [b3771].